Organism: Tetraodon nigroviridis (Spotted green pufferfish) (Chelonodon nigroviridis)

Member: Protein O-linked-mannose beta-1,4-N-acetylglucosaminyltransferase 2, gene pomgnt2, UniProt Q5NDE3, EC 2.4.1.312
  3-O-(alpha-D-mannosyl)-L-threonyl-[protein] + UDP-N-acetyl-alpha-D-glucosamine = 3-O-(N-acetyl-beta-D-glucosaminyl-(1->4)-alpha-D-mannosyl)-L-threonyl-[protein] + UDP + H(+) [RHEA:37663]
  Location: Endoplasmic reticulum membrane; Single-pass type II membrane protein
  Function: O-linked mannose beta-1,4-N-acetylglucosaminyltransferase that transfers UDP-N-acetyl-D-glucosamine to the 4-position of the mannose to generate N-acetyl-D-glucosamine-beta-1,4-O-D-mannosylprotein. Involved in the biosynthesis of the phosphorylated O-mannosyl trisaccharide (N-acetylgalactosamine-beta-3-N-acetylglucosamine-beta-4-(phosphate-6-)mannose), a carbohydrate structure present in alpha-dystroglycan (DAG1), which is required for binding laminin G-like domain-containing extracellular proteins with high affinity (By similarity).
  Evidence for the pathway: by similarity

Pathway: protein glycosylation (protein modification) in Tetraodon nigroviridis (Spotted green pufferfish) (Chelonodon nigroviridis).
